Possible Homo sapiens genes, matched automatically to the figure's text: SPP1, SPNS2, MBTPS1, SPHK1, SPP2, PLPP3, SPHK2, PLPP2

Caption: Sphingosine-1-phosphate signaling pathway. In this scheme the enzymes that participate in the synthesis, transport and degradation of S1P are represented. The bioactive molecule S1P can be generated through the phosphorylation of sphingosine by sphingosine kinases (SphK1 and SphK2). S1P is transported across the plasma membrane by ABC transporters and spinsters homolog 2 (Spns2). Most of characterized actions of S1P are mediated through binding to a family of five G protein-coupled receptors referred to as S1P receptor types 1–5 (S1P1-5). S1P can be dephosphorylated by the action of two S1P-specific phosphatases (SPP1–2) and three lipid phosphate phosphatases (LPP1-3). The generated sphingosine can be reutilized by SphKs to produce S1P or be available for the synthesis of complex sphingolipids. In addition, irreversible clearance of S1P to ethanolamine-1-phosphate and hexadecenal occurs by the action of S1P lyase (S1PL).
Paper: Sphingosine 1-Phosphate Signaling as a Target in Hepatic Fibrosis Therapy. Bárbara González-Fernández, et al. Front Pharmacol. 2017;8:579. PMC5574909, F1
Pathway figure: Sphingosine-1-phosphate signaling pathway
